Organism: Aeromonas hydrophila subsp. hydrophila (strain ATCC 7966 / DSM 30187 / BCRC 13018 / CCUG 14551 / JCM 1027 / KCTC 2358 / NCIMB 9240 / NCTC 8049)

Sub-pathway: D-ribose 5-phosphate from D-ribulose 5-phosphate (non-oxidative stage)
Step 1 of 1: Ribose-5-phosphate isomerase A, gene rpiA (AHA_2728), UniProt A0KLT5, EC 5.3.1.6
  aldehydo-D-ribose 5-phosphate = D-ribulose 5-phosphate [RHEA:14657]
  Function: Catalyzes the reversible conversion of ribose-5-phosphate to ribulose 5-phosphate.
  Evidence for the pathway: by sequence model

Pathway: pentose phosphate pathway (carbohydrate degradation) in Aeromonas hydrophila subsp. hydrophila (strain ATCC 7966 / DSM 30187 / BCRC 13018 / CCUG 14551 / JCM 1027 / KCTC 2358 / NCIMB 9240 / NCTC 8049).
